Curated chemical-gene interactions, Comparative Toxicogenomics Database
Organism: Homo sapiens

The compound results in decreased ubiquitination of protein:
- NFE2L2 (PMID 30698894)

Compound: bixin (MeSH C004588)
